Pathway figure: Pasteurized Akkermansia muciniphila Reduces Fat Accumulation via nhr-49-Mediated Nuclear Hormone Signaling Pathway in Caenorhabditis elegans
Paper: Pasteurized Akkermansia muciniphila Reduces Fat Accumulation via nhr-49-Mediated Nuclear Hormone Signaling Pathway in Caenorhabditis elegans. Zhongqin Wu, et al. Molecules. 2022 Oct;27(19):6159. PMC9572206, F7

Caption: The molecular mechanism of p-AKK reduces fat accumulation.
